A compound

Properties
- Formula: C21H25NO
- Exact mass: 307.1936
- Mol weight: 307.4293

This compound is Benztropine.
KEGG compound C06846
Also called: Benzatropine

Comment
- Same as: D07511

Cross-references
- CAS: 86-13-5
- PubChem: 9064
- ChEBI: 3048
- PDB-CCD: CXQ[PDBj]
- NIKKAJI: J4.933F
